Selenocysteinyl-tRNA(Sec) biosynthesis in Thermoplasma volcanium (strain ATCC 51530 / DSM 4299 / JCM 9571 / NBRC 15438 / GSS1)

Class: Aminoacyl-tRNA biosynthesis

Sub-pathway: L-seryl-tRNA(Sec) from L-serine and tRNA(Sec)
Step 1 of 1: Serine--tRNA ligase, gene serS (TV1017), UniProt Q979Z3, EC 6.1.1.11
  tRNA(Ser) + L-serine + ATP = L-seryl-tRNA(Ser) + AMP + diphosphate + H(+) [RHEA:12292]
  tRNA(Sec) + L-serine + ATP = L-seryl-tRNA(Sec) + AMP + diphosphate + H(+) [RHEA:42580]
  Location: Cytoplasm
  Function: Catalyzes the attachment of serine to tRNA(Ser). Is also able to aminoacylate tRNA(Sec) with serine, to form the misacylated tRNA L-seryl-tRNA(Sec), which will be further converted into selenocysteinyl-tRNA(Sec).
  Evidence for the pathway: by sequence model
